2-Acyl-sn-glycero-3-phosphoethanolamine hexadec-9-enoyl (cpd15340) in ModelSEED biochemistry

formula C21H42NO7P, charge 0, mass 451.0

BiGG 2agpe161

Formed in:
- 2-Acyl-sn-glycero-3-phosphoethanolamine hexadec-9-enoyl [outside] <=> 2-Acyl-sn-glycero-3-phosphoethanolamine hexadec-9-enoyl [inside] (rxn07943)
- H2O + phosphatidylethanolamine dihexadec-9enoyl <=> H+ + hexadecenoate + 2-Acyl-sn-glycero-3-phosphoethanolamine hexadec-9-enoyl (rxn09134, EC 3.1.1.32)
Consumed in:
- ATP + hexadecenoate + 2-Acyl-sn-glycero-3-phosphoethanolamine hexadec-9-enoyl <=> PPi + AMP + phosphatidylethanolamine dihexadec-9enoyl (rxn07950, EC 2.3.1.40)
- 2-Acyl-sn-glycero-3-phosphoethanolamine hexadec-9-enoyl + Phosphatidylglycerol dihexadec-9-enoyl <=> Glycerophosphoethanolamine + acyl phosphatidylglycerol hexadec-9-enoyl (rxn08828)
- H2O + 2-Acyl-sn-glycero-3-phosphoethanolamine hexadec-9-enoyl <=> H+ + Glycerophosphoethanolamine + hexadecenoate (rxn08842, EC 3.1.1.5)